Subunit: IDO1
Organism: Homo sapiens

Complexes listed under this subunit:
- IDO1 x2 [PDB; PDB:4pk6, PDB:9esb, PDB:7e0o, PDB:5wmx, PDB:9foz, PDB:6wjy, PDB:7rrc, PDB:6e46]